Pathway: XMP biosynthesis via salvage pathway
Organism: Staphylococcus aureus (strain bovine RF122 / ET3-1)

Class: Purine metabolism

Sub-pathway: XMP from xanthine
Step 1 of 1: Xanthine phosphoribosyltransferase, gene xpt (SAB0338), UniProt Q2YVL8, EC 2.4.2.22
  XMP + diphosphate = xanthine + 5-phospho-alpha-D-ribose 1-diphosphate [RHEA:10800]
  Location: Cytoplasm
  Evidence for the pathway: by sequence model
